Data on one enzyme class from the literature (BRENDA) (part 2 of 10)
Reaction: Procollagen L-proline + 2-oxoglutarate + O2 = procollagen trans-4-hydroxy-L-proline + succinate + CO2
Cofactors in Homo sapiens: ascorbate (requirement) [Kivirikko 1980, Guzman 1992, Kivirikko 1989]; ascorbate (probably required to prevent oxidation of the enzyme-bound Fe2+ or free enzyme between catalytic cycles, replaceability by certain reduced pteridines and thiols. Km with biological substrate: 0.1 mM, Km with synthetic substrate: 0.3 mM) [Kivirikko 1980]; ascorbate [Kivirikko 1982, Gunzler 1988a, Gunzler 1988b, Gunzler 1987]; 2-oxoglutarate [Guzman 1992]; ascorbate (oxygen acceptor in the decarboxylation of 2-oxoglutarate without subsequent hydroxylation of peptide substrate) [Kivirikko 1989, Kivirikko 1987]; ascorbate (highly specific for) [Kivirikko 1987]; ascorbate (Km for wild-type enzyme tetramer: 0.33 mM, enzyme tetramer containing the histidine 501 to serine mutant alpha subunit, Km: 0.4 mM) [Lamberg 1995]; ascorbate (type I enzyme tetramer: Km 0.33 mM) [Helaakoski 1995]; ascorbate (pure type II enzyme: Km 0.34 mM, pure type I enzyme: Km 0.33 mM) [Annunen 1997]; ascorbate (type I enzyme: Km 0.32 mM, type II enzyme: Km 0.34 mM) [Annunen 1999]; ascorbate (2 mM) [Choi 2005]; O2 [Choi 2005]; ascorbate (required for the decarboxylation reaction step, KM with procollagen is 0.30 mM for isozyme P4H-I, 0.34 for isozyme P4H-II, and 0.37 for isozyme P4H-III. KM with HIF is 0.17 mM for isozyme P4H-I, 0.18 for isozyme P4H-II, and 0.14 for isozyme P4H-III) [Myllyharju 2008]
Metals and ions in Homo sapiens: Fe2+ [Kivirikko 1980, Kivirikko 1982, Kivirikko 1989, Gunzler 1988a, Gunzler 1988b, Kivirikko 1987]; Fe2+ (purified enzyme does not require exogenous Fe2+ to obtain full enzymic activity, the iron in the holomeric placental enzyme appears to be more tightly bound than in the chick embryo enzyme) [Guzman 1992]; Fe2+ (enzyme tetramer containing the histidine 501 to serine mutant alpha subunit: Km 0.005 mM) [Lamberg 1995]; Fe2+ (type I enzyme tetramer: Km 0.004 mM) [Helaakoski 1995]; Fe2+ (pure type II enzyme: Km 0.006 mM, pure type I enzyme: Km 0.004 mM) [Annunen 1997]; Fe2+ (type I enzyme: Km 0.003 mM, type II enzyme: Km 0.004 mM) [Annunen 1999]; Fe2+ (required for activity) [ekkala 2003, Hirsila 2003, Hieta 2003, Kukkola 2003, Myllyharju 2003, Choi 2005]; Fe2+ (0.5 mM) [Callapina 2005]; Zinc (PHD2 contains a MYND zinc finger domain (Myeloid translocation protein 8, Nervy, and DEAF1) that inhibits the catalytic activity in vivo) [Choi 2005]; Iron (iron(IV)-oxo species in the active site) [Gorres 2008]; Fe2+ (P4H is a nonheme iron dioxygenase) [Gorres 2009a]; Fe2+ (required, bound by residues His412, Asp414, and His483. KM with procollagen is 0.002 mM for isozymes P4H-I and P4H-II, and 0.0005 for isozyme P4H-III) [Myllyharju 2008]; Fe2+ (required cofactor, residues His412, Asp414, and His483 form an iron-coordinating 2-His-1-carboxylate motif, high stringency for the iron-binding residues in the P4H active site, mechanism, overview) [Gorres 2009b]; Fe2+ (HIF prolyl hydroxylases form unusually stable complexes with their Fe2+ cofactor and 2-oxoglutarate cosubstrate) [Chowdhury 2009]; Fe2+ (PHD activity requires iron and ascorbate as cofactors) [Tennant 2010]; NaCl [Pektas 2013]; Fe2+ (required) [Liu 2015, Vasta 2018]; Fe2+ (a non-heme iron hydroxylase) [Timmins 2017]
Activators (+) in Homo sapiens: bovine serum albumin (activation) [Kivirikko 1980, Guzman 1992, Gunzler 1988a, Gunzler 1988b, Gunzler 1987]; catalase (activation) [Kivirikko 1980, Guzman 1992, Gunzler 1988a, Gunzler 1988b, Gunzler 1987]; dithiothreitol (activation) [Kivirikko 1980, Guzman 1992, Gunzler 1988a, Gunzler 1988b, Gunzler 1987, Kivirikko 1987]; bleomycin (activation) [Guzman 1992]; Chelating agents (activation) [Guzman 1992]; nucleoside triphosphates (stimulate) [Guzman 1992]; Thymol (activation) [Guzman 1992]; cysteine (activation) [Kivirikko 1987]; O2 (activated by oxygen) [Tuckerman 2004]; ascorbate (required for activity) [Hirsila 2003, Hieta 2003, Kukkola 2003, Myllyharju 2003]; ascorbate (PHD activity requires iron and ascorbate as cofactors) [Tennant 2010]
Inhibitors (-) in Homo sapiens: (Gly-Pro-Gly)n (competitive inhibitors with respect to the polypeptide substrate) [Kivirikko 1980]; (Pro-Ala-Gly)n (competitive inhibitors with respect to the polypeptide substrate) [Kivirikko 1980]; bradykinin analogs (especially those in which the proline in the -X-Pro-Gly- triplet is replaced by certain proline analogues, the addition of a glutamyl residue to the N-terminal end of 3,4-dehydroprolyl- or trans-4-hydroxyprolyl-bradykinin considerably increases their effectiveness) [Kivirikko 1980]; catechol analogues (inhibitor of the reaction due in part to the chelation of Fe2+) [Kivirikko 1980]; dilantin (inhibitor of the reaction due in part to the chelation of Fe2+) [Kivirikko 1980]; hydralazine (inhibitor of the reaction due in part to the chelation of Fe2+) [Kivirikko 1980]; nitroblue tetrazolium (is capable of scavenging superoxide, competitive inhibitor with respect to O2) [Kivirikko 1980]; poly(L-proline) (competitive inhibitors with respect to the polypeptide substrate, the inhibition increases with chain length) [Kivirikko 1980, Kivirikko 1989]; tetracyclin (inhibitor of the reaction due in part to the chelation of Fe2+) [Kivirikko 1980]; Zn2+ [Kivirikko 1980, Kivirikko 1989, Kivirikko 1987]; 2,2'-dipyridyl [Guzman 1992]; 3,4-dihydroxybenzoate [Kivirikko 1989, Gunzler 1987, Kivirikko 1987]; Benzyloxycarbonyl-Phe-oxaproline-Gly-benzyl ester [Kivirikko 1989]; Beta-lactam antibiotics [Kivirikko 1989]; Coumalic acid (i.e. 2-oxo-1,2H-pyran-5-carboxylic acid) [Kivirikko 1989]; daunorubicin [Kivirikko 1989]; doxorubicin [Kivirikko 1989]; ethylpyridine-2,4-dicarboxylate [Kivirikko 1989]; N,N'-diethylpyridine 2,4-dicarboxamide [Kivirikko 1989]; Pyridine 2,4-dicarboxylate [Kivirikko 1989, Gunzler 1987, Kivirikko 1987, Myllyharju 2008]; Pyridine 2,5-dicarboxylate [Kivirikko 1989, Gunzler 1987, Kivirikko 1987, Myllyharju 2008]; benzyloxycarbonyl-Phe-Opr-Gly-benzyl ester (50% inactivation in 1 h at 0.0008 mM, the most effective inhibitor within oxaproline peptides) [Gunzler 1988a]; synthetic peptides containing the non-physiologic amino acid 5-oxaproline in the sequence R1-Xaa-oxaproline-Gly-OR2 are specific syncatalytic inactivators, noncompetitive inhibition with respect to peptide substrate and ascorbate, compounds with aromatic substituents R1 and R2 are particularly effective when compared with those with an aliphatic group, inactivation is only observed in the presence of Fe2+ and 2-oxoglutarate [Gunzler 1988a]; daunorubicin (irreversible inhibitor, 50% inhibition after 1 h at 0.06 mM, effect dependent on the presence of iron ions) [Gunzler 1988b]
Inhibitors (-) in Homo sapiens: doxorubicin (irreversible inhibitor, 50% inhibition after 1 h at 0.06 mM, effect dependent on the presence of iron ions) [Gunzler 1988b]; 4-hydroxybenzoate [Gunzler 1987, Kivirikko 1987]; Coumalic acid (competitive inhibitor, potential syncatalytic inhibitor, time-dependent inactivation, increasing concentrations of Fe2+ enhance the inactivation; i.e. 2-oxo-1,2H-pyran-5-carboxylic acid) [Gunzler 1987]; 2,3-Dihydroxybenzoate [Kivirikko 1987]; 3,4-Dihydroxyphenylacetate [Kivirikko 1987]; Cu2+ [Kivirikko 1987]; glutamyl-3,4-dehydroprolyl-bradykinin [Kivirikko 1987]; poly(L-proline) [Kivirikko 1987, Myllyharju 2003]; Pyridine 2,4-dicarboxylate (inhibits wild-type enzyme and enzyme tetramer containing the histidine 501 to serine mutant alpha subunit) [Lamberg 1995]; poly(L-proline) (inhibitory, type I enzyme tetramer, MW: 7000 and 44000) [Helaakoski 1995]; Pyridine 2,4-dicarboxylate (inhibitory, type I enzyme tetramer) [Helaakoski 1995]; poly(L-proline) (type I und II enzyme) [Annunen 1997]; poly(L-proline) (MW: 7000 and 44000) [Annunen 1999]; inhibition of the secretion of procollagen in foreskin fibroblasts by novel phenanthrolines, structure-activity relationships [Franklin 2001]; phenanthrolines (potent competitive inhibitors of collagen hydroxylation in foreskin fibroblasts in vitro) [Franklin 2001]; 3-carboxy-4-oxo-3,4-dihydro-1,10-phenanthroline [Hirsila 2003, Myllyharju 2008]; 3-hydroxypyridine-2-carbonyl-glycine [Hirsila 2003, Myllyharju 2008]; N-[(6-chloro-3-hydroxyquinolin-2-yl)carbonyl]glycine [Hirsila 2003]; oxalglycine [Hirsila 2003]; Pyridine-2,4-dicarboxylate [Hirsila 2003]; poly(L-Pro) (0.03 mM, 50% inhibition) [Kukkola 2003]; Pyridine-2,4-dicarboxylate (0.011 mM, 50% inhibition) [Kukkola 2003]; Pyridine-2,5-dicarboxylate (0.007 mM, 50% inhibition) [Kukkola 2003]; DMOG (1 mM) [Cummins 2006]; 2,4-pyridine dicarboxylate [Gorres 2009a]; 3,4-dihydroxybenzoic acid [Myllyharju 2008]; alpha,alpha'-dipyridyl (an Fe2+ chelator) [Myllyharju 2008]; Cd2+ (competitive versus Fe2+) [Myllyharju 2008]; ciclopirox olamine (an Fe2+ chelator) [Myllyharju 2008]; Co2+ (competitive versus Fe2+) [Myllyharju 2008]; desferrioxamine (an Fe2+ chelator) [Myllyharju 2008]; fumarate [Myllyharju 2008]; N-((3-hydroxy-6-chloroquinolin-2-yl)carbonyl)glycine [Myllyharju 2008]; Ni2+ (competitive versus Fe2+) [Myllyharju 2008]; oxalylglycine [Myllyharju 2008]; succinate (product inhibition) [Myllyharju 2008]; Zn2+ (competitive versus Fe2+) [Myllyharju 2008]
Inhibitors (-) in Homo sapiens: potassium bromide (over 80% inhibition at 500 mM) [Gorres 2009b]; potassium chloride (over 80% inhibition at 500 mM) [Gorres 2009b]; potassium fluoride (over 90% inhibition at 500 mM) [Gorres 2009b]; potassium iodide (over 80% inhibition at 500 mM) [Gorres 2009b]; sodium bromide (over 80% inhibition at 500 mM) [Gorres 2009b]; sodium chloride (over 80% inhibition at 500 mM) [Gorres 2009b]; sodium iodide (over 90% inhibition at 500 mM) [Gorres 2009b]; deferoxamine mesylate [Spinella 2010]; S-nitroso-N-acetylpenicillamine (hyperoxia attenuates the inhibitory effect of NO on HIF-1alpha prolyl hydroxylation) [Yum 2011]; S-nitrosoglutathione (hyperoxia attenuates the inhibitory effect of NO on HIF-1alpha prolyl hydroxylation) [Yum 2011]; 4-oxo-5,6-epoxyhexanoate [Vasta 2013]; cobalt chloride (inhibition of PHDs blocks the response of mTORC1 to amino acids) [Duran 2013]; dimethyloxallyl glycine (inhibition of PHDs blocks the response of mTORC1 to amino acids) [Duran 2013]; 1,4-dihydrophenanthrolin-4-one-3-carboxylic acid (1,4,DPCA) [Xiong 2014]
Ki in Homo sapiens: 0.00002 mM for poly (L-proline) (molecular weight of 15000) [Kivirikko 1989]; 0.0006 mM for Zn2+ [Kivirikko 1989]; 0.0008 mM for Pyridine-2,5-dicarboxylate [Kivirikko 1989, Gunzler 1987]; 0.002 mM for Pyridine-2,4-dicarboxylate [Kivirikko 1989, Gunzler 1987]; 0.04 mM for doxorubicin (competitive inhibitor with respect to 2-oxoglutarate, in concentrations not exceeding 0.02 mM, competitive inhibition is also found with respect to ascorbate) [Gunzler 1988b]; 0.005 mM for 3,4-dihydroxybenzoate [Gunzler 1987]; 3.2 mM for 4-hydroxybenzoate [Gunzler 1987]; 17 mM for Coumalic acid (S-parabolic competitive inhibition with respect to 2-oxoglutarate) [Gunzler 1987]; 0.002 mM for Pyridine 2,4-dicarboxylate (wild-type enzyme tetramer) [Lamberg 1995]; 0.005 mM for Pyridine 2,4-dicarboxylate (enzyme tetramer containing the histidine 501 to serine mutant alpha subunit) [Lamberg 1995]; 0.00002 mM for poly (L-proline) (MW: 44000, type I enzyme tetramer) [Helaakoski 1995]; 0.0005 mM for poly (L-proline) (MW: 7000, type I enzyme tetramer) [Helaakoski 1995]; 0.001 mM for Pyridine 2,4-dicarboxylate (recombinant type II enzyme tetramer) [Helaakoski 1995]; 0.002 mM for Pyridine 2,4-dicarboxylate (type I enzyme tetramer) [Helaakoski 1995]; 0.03 mM for poly (L-proline) (MW: 44000, recombinant type II enzyme tetramer) [Helaakoski 1995]; 0.3 mM for poly (L-proline) (MW: 7000, recombinant type II enzyme tetramer) [Helaakoski 1995]; 0.00002 mM for poly(L-proline) (MW: 44000, type I enzyme) [Annunen 1997]; 0.0005 mM for poly(L-proline) (MW: 7000, type I enzyme) [Annunen 1997]; 0.02 mM for poly(L-proline) (MW: 44000, type II enzyme) [Annunen 1997]; 0.095 mM for poly(L-proline) (MW: 7000, type II enzyme) [Annunen 1997, Annunen 1999]; 0.00002 mM for poly(L-proline) (MW: 44000, human type I enzyme) [Annunen 1999]; 0.0006 mM for poly(L-proline) (MW: 7000, human type I enzyme) [Annunen 1999]; 0.022 mM for poly(L-proline) (MW: 44000, human type II enzyme) [Annunen 1999]; 0.0002 mM for N-[(6-chloro-3-hydroxyquinolin-2-yl)carbonyl]glycine [Hirsila 2003]; 0.0008 mM for N-[(6-chloro-3-hydroxyquinolin-2-yl)carbonyl]glycine [Hirsila 2003]; 0.001 mM for 3-hydroxypyridine-2-carbonyl-glycine [Hirsila 2003]; 0.002 mM for 3-hydroxypyridine-2-carbonyl-glycine [Hirsila 2003]; 0.007 mM for Pyridine-2,4-dicarboxylate [Hirsila 2003]; 0.008 mM for Pyridine-2,4-dicarboxylate [Hirsila 2003]; 0.008 mM for oxalglycine [Hirsila 2003]; 0.01 mM for 3-carboxy-4-oxo-3,4-dihydro-1,10-phenanthroline [Hirsila 2003]
Ki in Homo sapiens: 0.01 mM for oxalglycine [Hirsila 2003]; 0.015 mM for 3-hydroxypyridine-2-carbonyl-glycine [Hirsila 2003]; 0.03 mM for 3-carboxy-4-oxo-3,4-dihydro-1,10-phenanthroline [Hirsila 2003]; 0.04 mM for Pyridine-2,4-dicarboxylate [Hirsila 2003]; 0.05 mM for oxalglycine [Hirsila 2003]; 0.00002 mM for poly(L-proline) (molecular weight 20000-40000 Da) [Myllyharju 2003]; 0.0005 mM for poly(L-proline) (molecular weight 5000-10000 Da) [Myllyharju 2003]; 0.02 mM for poly(L-proline) (molecular weight 20000-40000 Da) [Myllyharju 2003]; 0.095 mM for poly(L-proline) (molecular weight 5000-10000 Da) [Myllyharju 2003]; 0.00006 mM for N-((3-hydroxy-6-chloroquinolin-2-yl)carbonyl)glycine (isozyme P4H-I, with substrate procollagen) [Myllyharju 2008]; 0.0002 mM for N-((3-hydroxy-6-chloroquinolin-2-yl)carbonyl)glycine (isozymes P4H-II and P4H-III, with substrate HIF) [Myllyharju 2008]; 0.0004 mM for 3-hydroxypyridine-2-carbonyl-glycine (isozyme P4H-I, with substrate procollagen) [Myllyharju 2008]; 0.0008 mM for N-((3-hydroxy-6-chloroquinolin-2-yl)carbonyl)glycine (isozyme P4H-I, with substrate HIF) [Myllyharju 2008]; 0.0008 mM for Pyridine 2,5-dicarboxylate (isozyme P4H-I, with substrate procollagen) [Myllyharju 2008]; 0.001 mM for 3-hydroxypyridine-2-carbonyl-glycine (isozyme P4H-III, with substrate HIF) [Myllyharju 2008]; 0.0019 mM for oxalylglycine (isozyme P4H-I, with substrate procollagen) [Myllyharju 2008]; 0.002 mM for Pyridine 2,4-dicarboxylate (isozyme P4H-I, with substrate procollagen) [Myllyharju 2008]; 0.002 mM for 3-carboxy-4-oxo-3,4-dihydro-1,10-phenanthroline (isozyme P4H-I, with substrate procollagen) [Myllyharju 2008]; 0.002 mM for 3-hydroxypyridine-2-carbonyl-glycine (isozyme P4H-II, with substrate HIF) [Myllyharju 2008]; 0.005 mM for 3,4-dihydroxybenzoic acid (isozyme P4H-I, with substrate procollagen) [Myllyharju 2008]; 0.007 mM for Pyridine 2,4-dicarboxylate (isozyme P4H-II, with substrate HIF) [Myllyharju 2008]; 0.008 mM for oxalylglycine (isozyme P4H-II, with substrate HIF) [Myllyharju 2008]; 0.008 mM for Pyridine 2,4-dicarboxylate (isozyme P4H-III, with substrate HIF) [Myllyharju 2008]; 0.01 mM for oxalylglycine (isozyme P4H-III, with substrate HIF) [Myllyharju 2008]; 0.01 mM for 3-carboxy-4-oxo-3,4-dihydro-1,10-phenanthroline (isozymes P4H-II and P4H-III, with substrate HIF) [Myllyharju 2008]; 0.015 mM for 3-hydroxypyridine-2-carbonyl-glycine (isozyme P4H-I, with substrate HIF) [Myllyharju 2008]; 0.03 mM for 3-carboxy-4-oxo-3,4-dihydro-1,10-phenanthroline (isozyme P4H-I, with substrate HIF) [Myllyharju 2008]
Ki in Homo sapiens: 0.04 mM for Pyridine 2,4-dicarboxylate (isozyme P4H-I, with substrate HIF) [Myllyharju 2008]; 0.05 mM for oxalylglycine (isozyme P4H-I, with substrate HIF) [Myllyharju 2008]; 0.05 mM for fumarate (isozyme P4H-III, with substrate HIF) [Myllyharju 2008]; 0.06 mM for fumarate (isozyme P4H-II, with substrate HIF) [Myllyharju 2008]; 0.08 mM for fumarate (isozyme P4H-I, with substrate HIF) [Myllyharju 2008]; 0.19 mM for fumarate (isozyme P4H-I, with substrate procollagen) [Myllyharju 2008]; 0.3 mM for Pyridine 2,5-dicarboxylate (above, isozymes P4H-I-III, with substrate HIF) [Myllyharju 2008]; 0.3 mM for 3,4-dihydroxybenzoic acid (isozymes P4H-I-III, with substrate HIF) [Myllyharju 2008]; 0.35 mM for succinate (isozyme P4H-I, with substrate HIF) [Myllyharju 2008]; 0.4 mM for succinate (isozyme P4H-I, with substrate procollagen) [Myllyharju 2008]; 0.43 mM for succinate (isozyme P4H-III, with substrate HIF) [Myllyharju 2008]; 0.46 mM for succinate (isozyme P4H-II, with substrate HIF) [Myllyharju 2008]
KM in Homo sapiens: effect of amino acids in other parts of the peptide chain, effect of peptide chain length and asymmetry in the hydroxylation of (Pro-Pro-Gly)n [Kivirikko 1980]; 0.00000001 mM for Protocollagen [Kivirikko 1982]; 0.01-0.03 mM for (Pro-Pro-Gly)10 [Kivirikko 1982]; 0.1-0.5 mM for (L-Pro-L-Pro-Gly)5 [Kivirikko 1982]; 0.0002 mM for protocollagen type I L-proline [Kivirikko 1989]; 0.05 mM for (Pro-Pro-Gly)10 [Kivirikko 1989]; 1.8 mM for (L-Pro-L-Pro-Gly)5 [Kivirikko 1989]; 20 mM for L-Pro-L-Pro-Gly [Kivirikko 1989]; 0.022 mM for 2-oxoglutarate [Gunzler 1987, Myllyharju 2003]; 0.018 mM for (Pro-Pro-Gly)10 (wild-type enzyme tetramer and enzyme tetramer containing the H501S mutant alpha subunit) [Lamberg 1995]; 0.05 mM for 2-oxoglutarate (wild-type enzyme tetramer) [Lamberg 1995]; 0.15 mM for 2-oxoglutarate (enzyme tetramer containing the H501S mutant alpha subunit) [Lamberg 1995]; 0.018 mM for (Pro-Pro-Gly)10 (type I enzyme tetramer) [Helaakoski 1995]; 0.022 mM for 2-oxoglutarate (type I enzyme tetramer) [Helaakoski 1995]; 0.0002 mM for Protocollagen (type I enzyme) [Annunen 1997]; 0.0011 mM for Protocollagen (type II enzyme) [Annunen 1997]; 0.018 mM for (Pro-Pro-Gly)10 (type I enzyme) [Annunen 1997]; 0.022 mM for 2-oxoglutarate (type I and type II enzyme) [Annunen 1997]; 0.095 mM for (Pro-Pro-Gly)10 (type II enzyme) [Annunen 1997]; 7.8 mM for Gly-Val-Pro-Gly-Val (type I enzyme) [Annunen 1997]; 22 mM for Gly-Val-Pro-Gly-Val (type II enzyme) [Annunen 1997]; 0.021 mM for (Pro-Pro-Gly)10 (type I enzyme) [Annunen 1999]; 0.022 mM for 2-oxoglutarate (type I and type II enzymes) [Annunen 1999]; 0.088 mM for (Pro-Pro-Gly)10 (type I enzyme) [Annunen 1999]; 0.006 mM for DLDLEMLAPYIPMDDDFQLRSFDQ [Hirsila 2003]; 0.007 mM for DLEMLAPYIPMDDDFQL [Hirsila 2003]; 0.007 mM for DLDLEMLAPYIPMDDDFQL [Hirsila 2003]; 0.007 mM for EMLAPYIPMDDDFQL [Hirsila 2003]; 0.007 mM for DLDLEMLAPYIPMDDDF [Hirsila 2003]; 0.008 mM for DLDLEMLAPYIPMDDDFQL [Hirsila 2003]; 0.008 mM for DLDLEMLAPYIPMDDDFQLRSFDQ [Hirsila 2003]; 0.009 mM for DLDLEMLAPYIPMDD [Hirsila 2003]; 0.01 mM for DLDLEMLAPAIPMDDDFQL (C-terminal hydroxylation site of HIF-1alpha) [Hirsila 2003]; 0.014 mM for DLEMLAPYIPMDDDFQL [Hirsila 2003]; 0.015 mM for LAPYIPMDDDFQL [Hirsila 2003]; 0.02 mM for DLDLEMLAPAIPMDDDFQL (C-terminal hydroxylation site of HIF-1alpha) [Hirsila 2003]; 0.02 mM for DLDLEMLAPGIPMDDDFQL (C-terminal hydroxylation site of HIF-1alpha) [Hirsila 2003]; 0.03 mM for DLDLEMLAPYIPMD [Hirsila 2003]; 0.035 mM for EMLAPYIPMDDDFQL [Hirsila 2003]
KM in Homo sapiens: 0.05 mM for DLDLEMLAPYIPMDDDF [Hirsila 2003]; 0.05 mM for DLDLEMLAPAIPMDDDFQLRSFDQ [Hirsila 2003]; 0.055 mM for 2-oxoglutarate [Hirsila 2003]; 0.06 mM for 2-oxoglutarate [Hirsila 2003]; 0.06 mM for DLDLEMLAPYIPMDD [Hirsila 2003]; 0.07 mM for DLDLEMLAPYIPMDDDF [Hirsila 2003]; 0.08 mM for EMLAPYIPMDDDFQL [Hirsila 2003]; 0.1 mM for DLDLEMLAPYIPMDD [Hirsila 2003]; 0.1 mM for DLDLEMLAPYIPMD [Hirsila 2003]; 0.13 mM for DALTLLAPAAGDTIISLFG (N-terminal hydroxylation site of HIF-1alpha) [Hirsila 2003]; 0.14 mM for O2 [Hirsila 2003]; 0.14 mM for ascorbate [Hirsila 2003]; 0.17 mM for ascorbate [Hirsila 2003]; 0.18 mM for ascorbate [Hirsila 2003]; 0.23 mM for O2 [Hirsila 2003]; 0.38 mM for DALTLLAPAAGDTIISLFG (N-terminal hydroxylation site of HIF-1alpha) [Hirsila 2003]; 0.02 mM for (Pro-Pro-Gly)10 [Hieta 2003]; 2.6 mM for (L-Pro-L-Pro-Gly)2 [Hieta 2003]; 0.0005 mM for Fe2+ [Kukkola 2003]; 0.02 mM for 2-oxoglutarate [Kukkola 2003]; 0.024 mM for (Pro-Pro-Gly)10 [Kukkola 2003]; 0.37 mM for ascorbate [Kukkola 2003]; 0.004 mM for Fe2+ [Myllyharju 2003]; 0.006 mM for Fe2+ [Myllyharju 2003]; 0.018 mM for (L-Pro-L-Pro-Gly)10 [Myllyharju 2003]; 0.095 mM for (L-Pro-L-Pro-Gly)10 [Myllyharju 2003]; 0.33 mM for ascorbate [Myllyharju 2003]; 0.34 mM for ascorbate [Myllyharju 2003]; 0.011 mM for (Pro-Pro-Gly)10 [Kersteen 2004]; 0.078 mM for dansyl-Gly-Phe-Pro-Gly-OEt [Kersteen 2004]; 0.58 mM for poly(ethylene glycol)-Gly-L-Tyr-L-Pro-Gly-OCH2CH2OH (30°C, pH 7.8) [Gorres 2008]; 1.6 mM for poly(ethylene glycol)-Gly-L-Tyr-L-(2S,4S)-4-fluoroproline-Gly-OCH2CH2OH (30°C, pH 7.8) [Gorres 2008]; 6.4 mM for poly(ethylene glycol)-Gly-L-Tyr-(2S)-4-thiaproline-Gly-OCH2CH2OH (30°C, pH 7.8) [Gorres 2008]; steady-state kinetics [Gorres 2009a]; 0.5 mM for PEG-Gly-Tyr-4-fluoroproline-GlyOEt (pH 7.8, 22°C, recombinant enzyme, fluoride-based assay) [Gorres 2009a]; 1.2 mM for PEG-Gly-Tyr-4-fluoroproline-GlyOEt (pH 7.8, 22°C, recombinant enzyme, HPLC-based assay) [Gorres 2009a]; 0.001 mM for 2-oxoglutarate (with substrate HIF, isozyme P4H-II) [Myllyharju 2008]; 0.002 mM for 2-oxoglutarate (with substrate HIF, isozyme P4H-I) [Myllyharju 2008]; 0.012 mM for 2-oxoglutarate (with substrate HIF, isozyme P4H-III) [Myllyharju 2008]; 0.02 mM for 2-oxoglutarate (with substrate procollagen, isozymes P4H-I and P4H-III) [Myllyharju 2008]; 0.022 mM for 2-oxoglutarate (with substrate procollagen, isozyme P4H-II) [Myllyharju 2008]; 0.04 mM for O2 (with substrate procollagen, isozyme P4H-I) [Myllyharju 2008]
KM in Homo sapiens: 0.065-0.25 mM for O2 (with substrate HIF at different fragment lengths, isozyme P4H-II) [Myllyharju 2008]; 0.23 mM for O2 (with substrate HIF, isozymes P4H-I and P4H-III) [Myllyharju 2008]; 0.001 mM for DLDLEALAPYIPADDDFQL (substrate: CODD peptide, pH 7, 37°C, without NaCl) [Pektas 2013]; 0.001 mM for DALTLLAPAAGDTIISLDYG (substrate: NODD peptide, pH 7, 37°C, without NaCl) [Pektas 2013]; 0.0042 mM for DLDLEALAPYIPADDDFQL (substrate: CODD peptide, pH 7, 37°C, 100 mM NaCl) [Pektas 2013]; 0.0042 mM for DALTLLAPAAGDTIISLDYG (substrate: NODD peptide, pH 7, 37°C, 100 mM NaCl) [Pektas 2013]; kinetic analysis [Timmins 2017]
kcat in Homo sapiens: 0.15 s-1 for dansyl-Gly-Phe-Pro-Gly-OEt [Kersteen 2004]; 0.22 s-1 for (Pro-Pro-Gly)10 [Kersteen 2004]; 4.2 s-1 for poly(ethylene glycol)-Gly-L-Tyr-L-(2S,4S)-4-fluoroproline-Gly-OCH2CH2OH (30°C, pH 7.8) [Gorres 2008]; 6 s-1 for poly(ethylene glycol)-Gly-L-Tyr-L-Pro-Gly-OCH2CH2OH (30°C, pH 7.8) [Gorres 2008]; 7.8 s-1 for poly(ethylene glycol)-Gly-L-Tyr-(2S)-4-thiaproline-Gly-OCH2CH2OH (30°C, pH 7.8) [Gorres 2008]; 4.5 s-1 for PEG-Gly-Tyr-4-fluoroproline-GlyOEt (pH 7.8, 22°C, recombinant enzyme, fluoride-based assay) [Gorres 2009a]; 6 s-1 for PEG-Gly-Tyr-4-fluoroproline-GlyOEt (pH 7.8, 22°C, recombinant enzyme, HPLC-based assay) [Gorres 2009a]; 0.0101 s-1 for DALTLLAPAAGDTIISLDYG (substrate: NODD peptide, pH 7, 37°C, without NaCl) [Pektas 2013]; 0.0103 s-1 for DALTLLAPAAGDTIISLDYG (substrate: NODD peptide, pH 7, 37°C, 100 mM NaCl) [Pektas 2013]; 0.0188 s-1 for DLDLEALAPYIPADDDFQL (substrate: CODD peptide, pH 7, 37°C, without NaCl) [Pektas 2013]; 0.02 s-1 for DLDLEALAPYIPADDDFQL (substrate: CODD peptide, pH 7, 37°C, 100 mM NaCl) [Pektas 2013]
kcat/KM in Homo sapiens: 2.45 mM-1 s-1 for DALTLLAPAAGDTIISLDYG (substrate: NODD peptide, pH 7, 37°C, 100 mM NaCl) [Pektas 2013]; 4.76 mM-1 s-1 for DLDLEALAPYIPADDDFQL (substrate: CODD peptide, pH 7, 37°C, 100 mM NaCl) [Pektas 2013]; 10.1 mM-1 s-1 for DALTLLAPAAGDTIISLDYG (substrate: NODD peptide, pH 7, 37°C, without NaCl) [Pektas 2013]; 18.8 mM-1 s-1 for DLDLEALAPYIPADDDFQL (substrate: CODD peptide, pH 7, 37°C, without NaCl) [Pektas 2013]
Specific activity in Homo sapiens: assay method [Kivirikko 1982]; 1.3 µmol/min/mg (purified enzyme) [Kivirikko 1982]; 1.02-1.38 µmol/min/mg (purified enzyme) [Kuutti 1975]; 77.8 µmol/min/mg [Kuutti 1975]; enzyme activity of Triton X-100 extracts from cells expressing various mutant alpha subunits together with the wild-type protein disulfide-isomerase/beta subunit [Lamberg 1995]; activities of recombinant type II and I enzymes in Triton X-100 extracts from insect cells [Annunen 1997]; 2300 µmol/min/mg [Kersteen 2004]
Function in Homo sapiens: physiological function (P4H is a nonheme iron dioxygenase that catalyzes the posttranslational hydroxylation of (2S)-Pro residues in protocollagen strands. The resulting (2S,4R)-4-hydroxyproline residues are essential for the folding, secretion, and stability of the collagen triple helix) [Gorres 2009a]; malfunction (excessive collagen formation is involved in the pathogenesis of fibrosis, e.g. in liver and lung, resulting in abnormal wound healing and deformed tissue architecture) [Myllyharju 2008]; physiological function (4-hydroxylation of proline is essential for the thermal stability of collagen triple helices, non-hydroxylated collagen polypeptide chains cannot form functional molecules in vivo. The enzyme also acts as hypoxia-inducible transcription factor, HIF, and occurs in three different isozyme forms) [Myllyharju 2008]; physiological function (stability of collagen's triple-helical structure in mammals requires prolyl-4-hydroxylase activity to form hydroxyproline residues within the collagen chains) [Stein 2009]; malfunction (reduced enzyme activity leads to reduced steady-state level of Ago2 protein. Hydroxylation has an impact on Ago2 P-body and stress granule localization, depletion of the C-P4H-I subunits by RNAi or genetic ablation of P4H-alphaI in MEF cells reduced Ago2 P-body localization) [Qi 2008]; physiological function (P4H regulates the localization and action of Argonaute proteins, i.e. Ago proteins, essential components of the RNA-induced silencing complexes. Proteins such as Dicer, TRBP, MOV10, RHA, RCK/p54 and KIAA1093 associate with Ago proteins and participate in small RNA processing, RISC loading and localization of Ago proteins in the cytoplasmic messenger RNA processing bodies, mechanism, overview) [Qi 2008]; physiological function (oxygen-dependent hydroxylation of proline residues in the alpha subunit of hypoxia-inducible transcription factor is central to the hypoxic response in animals. Prolyl hydroxylation of HIFalpha increases its binding to the von Hippel-Lindau protein, thus signaling for degradation via the ubiquitin-proteasome system) [Chowdhury 2009]; physiological function (PHD3 appears to be a tumor suppressor in colorectal cancer cells that inhibits IKKbeta/NF-kappaB signaling, independent of its hydroxylase activity) [Xue 2010]; physiological function (PHD2 mediates F-actin assembly involving inhibition of Cof-1 phosphorylation. Isozyme PHD2 is the main isoform regulating HIF-1alpha hydroxylation and thus stability in normoxia) [Vogel 2010]

Enzyme: EC 1.14.11.2: procollagen-proline 4-dioxygenase.

References:
[Kivirikko 1980] Kivirikko, K.I.; Myllylä, R. The hydroxylation of prolyl and lysyl residues (1980), Enzymol. Post- transl. Modif. Proteins (Freedman, R. B. , Hawkins, H. C. , eds. ) Academic Press, New York, 1, 53-104.
[Kivirikko 1982] Kivirikko, K.I.; Myllylä, R. Posttranslational enzymes in the biosynthesis of collagen: intracellular enzymes (1982), Methods Enzymol., 82, 245-304.
[Guzman 1992] Guzman, N.A.; Ascari, W.Q.; Cutroneo, K.R.; Desnick, R.J. Comparison between avian and human prolyl 4-hydroxylases: studies on the holomeric enzymes and their constituent subunits (1992), J. Cell. Biochem., 48, 172-189.
[Kivirikko 1989] Kivirikko, K.I.; Myllylä, R.; Pihlajaniemi, T. Protein hydroxylation: prolyl 4-hydroxylase, an enzyme with four cosubstrates and a multifunctional subunit (1989), FASEB J., 3, 1609-1617.
[Gunzler 1988a] Gunzler, V.; Brocks, D.; Henke, S.; Myllylä, R.; Geiger, R.; Kivirikko, K.I. Syncatalytic inactivation of prolyl 4-hydroxylase by synthetic peptides containing the unphysiologic amino acid 5-oxaproline (1988), J. Biol. Chem., 263, 19498-19504.
[Gunzler 1988b] Gunzler, V.; Hanauske-Abel, H.M.; Myllylä, R.; Kaska, D.D.; Hanauske, A.; Kivirikko, K.I. Syncatalytic inactivation of prolyl 4-hydroxylase by anthracyclines (1988), Biochem. J., 251, 365-372.
[Gunzler 1987] Gunzler, V.; Hanauske-Abel, H.M.; Myllylä, R.; Mohr, J.; Kivirikko, K.I. Time-dependent inactivation of chick-embryo prolyl 4-hydroxylase by coumalic acid. Evidence for a syncatalytic mechanism (1987), Biochem. J., 242, 163-169.
[Kivirikko 1987] Kivirikko, K.I.; Myllylä, R. Recent developments in posttranslational modification: intracellular processing (1987), Methods Enzymol., 144, 96-114.
[Kuutti 1975] Kuutti, L.R.; Tuderman, L.; Kivirikko, K.I. Human prolyl hydroxylase. Purification, partial characterization and preparation of antiserum to the enzyme (1975), Eur. J. Biochem., 57, 181-188.
[Lamberg 1995] Lamberg, A.; Pihlajaniemi, T.; Kivirikko, K.I. Site-directed mutagenesis of the a subunit of human prolyl 4-hydroxylase. Identification of three histidine residues critical for catalytic activity (1995), J. Biol. Chem., 270, 9926-9931.
[Helaakoski 1995] Helaakoski, T.; Annunen, P.; Vuori, K.; MacNeil, I.A.; Pihlajaniemi, T.; Kivirikko, K.I. Cloning, baculovirus expression, and characterization of a second mouse prolyl 4-hydroxylase a-subunit isoform: formation of an a2b2 tetramer with the protein disulfide-isomerase/b subunit (1995), Proc. Natl. Acad. Sci. USA, 92, 4427-4431.
[Annunen 1997] Annunen, P.; Helaakoski, T.; Myllyharju, J.; Veijola, J.; Pihlajaniemi, T.; Kivirikko, K.I. Cloning of the human prolyl 4-hydroxylase a subunit isoform a(II) and characterization of the type II enzyme tetramer. The a(I) and a(II) subunits do not form a mixed a(I)a(II)b2 tetramer (1997), J. Biol. Chem., 272, 17342-17348.
[Annunen 1999] Annunen, P.; Koivunen, P.; Kivirikko, K.I. Cloning of the a subunit of prolyl 4-hydroxylase from Drosophila and expression and characterization of the corresponding enzyme tetramer with some unique properties (1999), J. Biol. Chem., 274, 6790-6796.
[Franklin 2001] Franklin, T.J.; Morris, W.P.; Edwards, P.N.; Large, M.S.; Stephenson, R. Inhibition of prolyl 4-hydroxylase in vitro and in vivo by members of a novel series of phenanthrolinones (2001), Biochem. J., 353, 333-338.
[ekkala 2003] ekkala, M.; Hieta, R.; Kursula, P.; Kivirikko, K.I.; Wierenga, R.K.; Myllyharju, J. Crystallization of the proline-rich-peptide binding domain of human type I collagen prolyl 4-hydroxylase (2003), Acta Crystallogr. Sect. D, 59, 940-942.
[Tuckerman 2004] Tuckerman, J.R.; Zhao, Y.; Hewitson, K.S.; Tian, Y.M.; Pugh, C.W.; Ratcliffe, P.J.; Mole, D.R. Determination and comparison of specific activity of the HIF-prolyl hydroxylases (2004), FEBS Lett., 576, 145-150.
[Hirsila 2003] Hirsila, M.; Koivunen, P.; Gunzler, V.; Kivirikko, K.I.; Myllyharju, J. Characterization of the human prolyl 4-hydroxylases that modify the hypoxia-inducible factor (2003), J. Biol. Chem., 278, 30772-30780.
[Hieta 2003] Hieta, R.; Kukkola, L.; Permi, P.; Pirilae, P.; Kivirikko, K.I.; Kilpelaeinen, I.; Myllyharju, J. The peptide-substrate-binding domain of human collagen prolyl 4-hydroxylases: backbone assignments, secondary structure, and binding of proline-rich peptides (2003), J. Biol. Chem., 278, 34966-34974.
[Kukkola 2003] Kukkola, L.; Hieta, R.; Kivirikko, K.I.; Myllyharju, J. Identification and characterization of a third human, rat, and mouse collagen prolyl 4-hydroxylase isoenzyme (2003), J. Biol. Chem., 278, 47685-47693.
[Myllyharju 2003] Myllyharju, J. Prolyl 4-hydroxylases, the key enzymes of collagen biosynthesis (2003), Matrix Biol., 22, 15-24.
[Kersteen 2004] Kersteen, E.A.; Higgin, J.J.; Raines, R.T. Production of human prolyl 4-hydroxylase in Escherichia coli (2004), Protein Expr. Purif., 38, 279-291.
[Callapina 2005] Callapina, M.; Zhou, J.; Schnitzer, S.; Metzen, E.; Lohr, C.; Deitmer, J.W.; Bruene, B. Nitric oxide reverses desferrioxamine- and hypoxia-evoked HIF-1alpha accumulation--implications for prolyl hydroxylase activity and iron (2005), Exp. Cell Res., 306, 274-284.
[Choi 2005] Choi, K.O.; Lee, T.; Lee, N.; Kim, J.H.; Yang, E.G.; Yoon, J.M.; Kim, J.H.; Lee, T.G.; Park, H. Inhibition of the catalytic activity of hypoxia-inducible factor-1alpha-prolyl-hydroxylase 2 by a MYND-type zinc finger (2005), Mol. Pharmacol., 68, 1803-1809.
[Cummins 2006] Cummins, E.P.; Berra, E.; Comerford, K.M.; Ginouves, A.; Fitzgerald, K.T.; Seeballuck, F.; Godson, C.; Nielsen, J.E.; Moynagh, P.; Pouyssegur, J.; Taylor, C.T. Prolyl hydroxylase-1 negatively regulates IkappaB kinase-beta, giving insight into hypoxia-induced NFkappaB activity (2006), Proc. Natl. Acad. Sci. USA, 103, 18154-18159.
[Gorres 2008] Gorres, K.L.; Edupuganti, R.; Krow, G.R.; Raines, R.T. Conformational preferences of substrates for human prolyl 4-hydroxylase (2008), Biochemistry, 47, 9447-9455.
[Gorres 2009a] Gorres, K.L.; Raines, R.T. Direct and continuous assay for prolyl 4-hydroxylase (2009), Anal. Biochem., 386, 181-185.
[Myllyharju 2008] Myllyharju, J. Prolyl 4-hydroxylases, key enzymes in the synthesis of collagens and regulation of the response to hypoxia, and their roles as treatment targets (2008), Ann. Med., 40, 402-417.
[Stein 2009] Stein, H.; Wilensky, M.; Tsafrir, Y.; Rosenthal, M.; Amir, R.; Avraham, T.; Ofir, K.; Dgany, O.; Yayon, A.; Shoseyov, O. Production of bioactive, post-translationally modified, heterotrimeric, human recombinant type-I collagen in transgenic tobacco (2009), Biomacromolecules, 10, 2640-2645.
[Qi 2008] Qi, H.H.; Ongusaha, P.P.; Myllyharju, J.; Cheng, D.; Pakkanen, O.; Shi, Y.; Lee, S.W.; Peng, J.; Shi, Y. Prolyl 4-hydroxylation regulates Argonaute 2 stability (2008), Nature, 455, 421-424.
[Gorres 2009b] Gorres, K.L.; Pua, K.H.; Raines, R.T. Stringency of the 2-His-1-Asp active-site motif in prolyl 4-hydroxylase (2009), PLoS ONE, 4, e7635.
[Chowdhury 2009] Chowdhury, R.; McDonough, M.A.; Mecinovic, J.; Loenarz, C.; Flashman, E.; Hewitson, K.S.; Domene, C.; Schofield, C.J. Structural basis for binding of hypoxia-inducible factor to the oxygen-sensing prolyl hydroxylases (2009), Structure, 17, 981-989.
[Xue 2010] Xue, J.; Li, X.; Jiao, S.; Wei, Y.; Wu, G.; Fang, J. Prolyl hydroxylase-3 is down-regulated in colorectal cancer cells and inhibits IKKbeta independent of hydroxylase activity (2010), Gastroenterology, 138, 606-615.
[Vogel 2010] Vogel, S.; Wottawa, M.; Farhat, K.; Zieseniss, A.; Schnelle, M.; Le-Huu, S.; von Ahlen, M.; Malz, C.; Camenisch, G.; Katschinski, D.M. Prolyl hydroxylase domain (PHD) 2 affects cell migration and F-actin formation via RhoA/rho-associated kinase-dependent cofilin phosphorylation (2010), J. Biol. Chem., 285, 33756-33763.
[Tennant 2010] Tennant, D.A.; Gottlieb, E. HIF prolyl hydroxylase-3 mediates alpha-ketoglutarate-induced apoptosis and tumor suppression (2010), J. Mol. Med., 88, 839-849.
[Spinella 2010] Spinella, F.; Rosano, L.; Del Duca, M.; Di Castro, V.; Nicotra, M.R.; Natali, P.G.; Bagnato, A. Endothelin-1 inhibits prolyl hydroxylase domain 2 to activate hypoxia-inducible factor-1alpha in melanoma cells (2010), PLoS ONE, 5, e11241.
[Pektas 2013] Pektas, S.; Knapp, M.J. Substrate preference of the HIF-prolyl hydroxylase-2 (PHD2) and substrate-induced conformational change (2013), J. Inorg. Biochem., 126, 55-60.
[Yum 2011] Yum, S.; Choi, J.; Hong, S.; Park, M.H.; Lee, J.; Ha, N.C.; Jung, Y. Hyperoxia attenuates the inhibitory effect of nitric oxide donors on HIF prolyl-4-hydroxylase-2: Implication on discriminative effect of nitric oxide on HIF prolyl-4-hydroxylase-2 and collagen prolyl-4-hydroxylase (2011), Biochem. Pharmacol., 82, 485-490.
[Vasta 2013] Vasta, J.D.; Higgin, J.J.; Kersteen, E.A.; Raines, R.T. Bioavailable affinity label for collagen prolyl 4-hydroxylase (2013), Bioorg. Med. Chem., 21, 3597-3601.
[Duran 2013] Duran, R.V.; MacKenzie, E.D.; Boulahbel, H.; Frezza, C.; Heiserich, L.; Tardito, S.; Bussolati, O.; Rocha, S.; Hall, M.N.; Gottlieb, E. HIF-independent role of prolyl hydroxylases in the cellular response to amino acids (2013), Oncogene, 32, 4549-4556.
[Xiong 2014] Xiong, G.; Deng, L.; Zhu, J.; Rychahou, P.G.; Xu, R. Prolyl-4-hydroxylase alpha subunit 2 promotes breast cancer progression and metastasis by regulating collagen deposition (2014), BMC Cancer, 14, 1-1 .
[Liu 2015] Liu, X.; Huang, X.; Chen, L.; Zhang, Y.; Li, M.; Wang, L.; Ge, C.; Wang, H.; Zhang, M. Mechanical stretch promotes matrix metalloproteinase-2 and prolyl-4-hydroxylase alpha1 production in human aortic smooth muscle cells via Akt-p38 MAPK-JNK signaling (2015), Int. J. Biochem. Cell Biol., 62, 15-23 .
[Timmins 2017] Timmins, A.; Saint-Andre, M.; de Visser, S.P. Understanding how prolyl-4-hydroxylase structure steers a ferryl oxidant toward scission of a strong C-H bond (2017), J. Am. Chem. Soc., 139, 9855-9866 .
[Vasta 2018] Vasta, J.D.; Raines, R.T. Collagen prolyl 4-hydroxylase as a therapeutic target (2018), J. Med. Chem., 61, 10403-10411 .